Automatic matches of the figure's words to Homo sapiens gene names (unchecked): CTNNB1, CRIPTO, EGF, NODAL, NUMB, APC, PORCN, SMAD2, SMAD3, SRC, SMAD4, BCL9, FURIN

Caption: Signaling cascades of Cripto-1, Notch/CSL, and Wnt/β-catenin. The transduction of Cripto-1 signaling (shown in blue) occurs through both the canonical signaling pathway mediated by Smad2/3 with Smad4 following Nodal/GDF-1, -3 activation of the Activin type I receptor (Alk4,7)/Activin type II (ActRII) receptor complex and the non-canonical pathway resulting in MAPK activation by GRP78 or Glypicans through Src. Therapeutic interventions (shown in red) for this pathway include antisense oligos to inhibit Cripto-1 expression, small molecule antagonists, and monoclonal antibodies (mAbs) against the EGF domain of Cripto-1 to inhibit the non-canonical pathway, Alantolactone, small molecule antagonists, mAbs against the CFC domain of Cripto-1 and the Cripto-1 ligand Nodal to inhibit the canonical Smad-mediated signaling, and a cytotoxin-conjugated non-neutralizing mAb against the amino terminus of Cripto-1 to directly kill target cells. Notch/CSL activation (shown in yellow) occurs when a Jagged (Jag) or Delta-like (Dll) ligand bound to an adjacent cell binds a Notch receptor on the target cell facilitating cleavage by ADAM proteases extracellularly followed by the gamma secretase complex intracellularly, releasing the Notch intracellular domain (NICD) which translocates to the nucleus to transactivate transcription through CSL. Therapeutic strategies against Notch include Notch antisense oligonucleotides, mAbs against Notch ligands, mAbs against Notch receptors, and gamma secretase inhibitors. The canonical Wnt/β-catenin pathway (in green) involves the binding of a Wnt ligand to a Frizzled receptor (Fzd) with the aid of a Lrp co-receptor. Stimulation of Fzd results in the activation of Disheveled (Dvl) which in turn inhibits the β-catenin destruction complex, glycogen synthase kinase 3 β (GSK-3β)/axin/casein kinase 1 a (Ck1a)/adenomatous polyposis coli (Apc), allowing β-catenin to translocate to the nucleus to initiate Tcf/Lef transactivation in the context of Pygo, BCL9, and CBP. The non-canonical Wnt pathway (in green) involves the activation of Fzd and Dvl leading to the subsequent activation of the c-Jun N-terminal kinase (JNK) and phospholipase C (PLC) triggering gene activation independently of β-catenin. The Wnt family can also activate the ROR family of receptor tyrosine kinases to potentiate JNK activation. Therapeutic strategies have involved mAbs against various members of the Frizzled family, a Frizzled 8-Fc-conjugated decoy receptor, a radiolabeled anti-Frizzled-10 mAb, and small molecule antagonists against Porcupine and β-catenin/CBP binding
Paper: Developmental signaling pathways regulating mammary stem cells and contributing to the etiology of triple-negative breast cancer. Maria Cristina Rangel, et al. Breast Cancer Res Treat. 2016;156:211-226. PMC4819564, F2
Pathway figure: Signaling cascades of Cripto-1, Notch/CSL, and Wnt/Beta-catenin
